UTP6 (SGD:S000002857)
Organism: Saccharomyces cerevisiae S288C
Type: Gene Ontology causal activity model

Annotated activities:
- UTP6 has U3 snoRNA binding [direct assay: PMID 12068309]
- UTP6 acts in endonucleolytic cleavage to generate mature 5'-end of SSU-rRNA from (SSU-rRNA, 5.8S rRNA, LSU-rRNA) [mutant phenotype: PMID 15489292]
- UTP6 acts in endonucleolytic cleavage in ITS1 to separate SSU-rRNA from 5.8S rRNA and LSU-rRNA from tricistronic rRNA transcript (SSU-rRNA, 5.8S rRNA, LSU-rRNA) [mutant phenotype: PMID 15489292]
- UTP6 acts in maturation of SSU-rRNA from tricistronic rRNA transcript (SSU-rRNA, 5.8S rRNA, LSU-rRNA) [mutant phenotype: PMID 12068309]
- UTP6 acts in endonucleolytic cleavage in 5'-ETS of tricistronic rRNA transcript (SSU-rRNA, 5.8S rRNA, LSU-rRNA) [mutant phenotype: PMID 15489292]
Other statements:
- UTP6 (located in nucleolus) [direct assay: PMID 12150911]
- UTP6 (part of 90S preribosome) [high throughput direct assay: PMID 12150911]
- UTP6 (part of Pwp2p-containing subcomplex of 90S preribosome) [direct assay: PMID 17515605]
- UTP6 (part of small-subunit processome) [direct assay: PMID 12068309]